Paraquat (part 7 of 11)
Mus musculus, Comparative Toxicogenomics Database, MeSH D010269

- [Maneb co-treated with Paraquat] results in decreased expression of SGSM3 mRNA (PMID 36117858)
- [Maneb co-treated with Paraquat] results in decreased expression of SGTB mRNA (PMID 36117858)
- [Maneb co-treated with Paraquat] results in increased expression of SGTB mRNA (PMID 36117858)
- [Maneb co-treated with Paraquat] results in decreased expression of SH3RF1 mRNA (PMID 36117858)
- [Maneb co-treated with Paraquat] results in decreased expression of SH3YL1 mRNA (PMID 36117858)
- SHC1 protein results in increased susceptibility to Paraquat (PMID 16972253)
- tetramethylpyrazine inhibits the reaction [Paraquat results in increased expression of SHH mRNA] (PMID 30744607)
- tetramethylpyrazine inhibits the reaction [Paraquat results in increased expression of SHH protein] (PMID 30744607)
- [Maneb co-treated with Paraquat] results in decreased expression of SHISA7 mRNA (PMID 36117858)
- [Maneb co-treated with Paraquat] results in decreased expression of SHISA9 mRNA (PMID 36117858)
- [Maneb co-treated with Paraquat] results in decreased expression of SHTN1 mRNA (PMID 36117858)
- [Maneb co-treated with Paraquat] results in decreased expression of SIPA1L3 mRNA (PMID 36117858)
- Resveratrol promotes the reaction [Paraquat results in increased expression of SIRT1 mRNA] (PMID 26708779)
- Resveratrol promotes the reaction [Paraquat results in increased expression of SIRT1 protein] (PMID 26708779)
- Paraquat promotes the reaction [SMARCC2 protein binds to SIRT6 protein] (PMID 31216030)
- SIRT6 promotes the reaction [Paraquat results in increased expression of TXNRD1 mRNA] (PMID 31216030)
- SIRT6 protein results in decreased susceptibility to Paraquat (PMID 36356655)
- [Maneb co-treated with Paraquat] results in increased expression of SKP2 mRNA (PMID 36117858)
- [Maneb co-treated with Paraquat] results in decreased expression of SLC12A2 mRNA (PMID 36117858)
- [Maneb co-treated with Paraquat] results in decreased expression of SLC17A6 mRNA (PMID 36117858)
- [Paraquat co-treated with Maneb] affects the expression of SLC17A8 mRNA (PMID 22563483)
- Ketoconazole inhibits the reaction [Paraquat results in decreased expression of SLC18A2 protein] (PMID 22334051)
- Melatonin inhibits the reaction [[Paraquat co-treated with Maneb] results in decreased expression of SLC18A2 mRNA] (PMID 20964710)
- [Paraquat co-treated with Maneb] results in decreased expression of SLC18A2 mRNA (PMID 18386188, 20964710)
- Silymarin inhibits the reaction [[Paraquat co-treated with Maneb] results in decreased expression of SLC18A2 mRNA] (PMID 20964710)
- [Maneb co-treated with Paraquat] results in decreased expression of SLC1A5 mRNA (PMID 36117858)
- [Maneb co-treated with Paraquat] results in decreased expression of SLC22A2 mRNA (PMID 23963992)
- Melatonin inhibits the reaction [[Maneb co-treated with Paraquat] results in decreased expression of SLC22A2 mRNA] (PMID 23963992)
- [Maneb co-treated with Paraquat] results in decreased expression of SLC25A42 mRNA (PMID 36117858)
- [Maneb co-treated with Paraquat] results in decreased expression of SLC25A53 mRNA (PMID 36117858)
- [Maneb co-treated with Paraquat] results in decreased expression of SLC2A3 mRNA (PMID 36117858)
- [Maneb co-treated with Paraquat] results in decreased expression of SLC36A4 mRNA (PMID 36117858)
- [Maneb co-treated with Paraquat] results in decreased expression of SLC39A14 mRNA (PMID 36117858)
- [Maneb co-treated with Paraquat] results in decreased expression of SLC39A6 mRNA (PMID 36117858)
- acetovanillone inhibits the reaction [[Paraquat co-treated with Maneb] results in decreased expression of SLC40A1 protein] (PMID 30797899)
- [Paraquat co-treated with Maneb] results in decreased expression of SLC40A1 protein (PMID 30797899)
- SLC47A1 gene mutant form results in increased susceptibility to Paraquat (PMID 21991918)
- SLC47A1 protein affects the transport of Paraquat (PMID 21991918)
- [Paraquat co-treated with Maneb] affects the expression of SLC5A7 mRNA (PMID 22563483)
- [Paraquat co-treated with Maneb] affects the expression of SLC6A2 mRNA (PMID 22563483)
- Minocycline inhibits the reaction [Paraquat results in decreased expression of SLC6A3 protein] (PMID 38189626)
- Nicotine inhibits the reaction [Paraquat results in decreased expression of SLC6A3 protein] (PMID 17227438)
- [Paraquat co-treated with Maneb] results in decreased expression of SLC6A3 mRNA (PMID 18386188)
- [Paraquat co-treated with Maneb] results in decreased expression of SLC6A3 protein (PMID 11124998)
- [Maneb co-treated with Paraquat] results in increased expression of SLC7A1 mRNA (PMID 36117858)
- SLC7A11 gene mutant form results in increased susceptibility to Paraquat (PMID 23085521)
- [SLC7A11 gene mutant form results in increased susceptibility to Paraquat] which results in decreased abundance of Glutathione (PMID 23085521)
- [Maneb co-treated with Paraquat] results in decreased expression of SLC7A6 mRNA (PMID 36117858)
- [Paraquat co-treated with Maneb] affects the expression of SLC8A1 mRNA (PMID 22563483)
- [Maneb co-treated with Paraquat] results in decreased expression of SLC8A3 mRNA (PMID 36117858)
- [Maneb co-treated with Paraquat] results in decreased expression of SLC9A8 mRNA (PMID 36117858)
- [Maneb co-treated with Paraquat] results in decreased expression of SLF1 mRNA (PMID 36117858)
- [Maneb co-treated with Paraquat] results in increased expression of SLFN2 mRNA (PMID 36117858)
- [Maneb co-treated with Paraquat] results in decreased expression of SLITRK4 mRNA (PMID 36117858)
- [Maneb co-treated with Paraquat] results in decreased expression of SLITRK5 mRNA (PMID 36117858)
- tetramethylpyrazine inhibits the reaction [Paraquat results in increased phosphorylation of SMAD2 protein] (PMID 30744607)
- Xuebijing inhibits the reaction [Paraquat results in increased expression of SMAD2 mRNA] (PMID 32462952)
- Xuebijing inhibits the reaction [Paraquat results in increased phosphorylation of SMAD2 protein] (PMID 32462952)
- SMAD3 protein results in increased susceptibility to Paraquat (PMID 22581813)
- Xuebijing inhibits the reaction [Paraquat results in increased expression of SMAD3 mRNA] (PMID 32462952)
- Xuebijing inhibits the reaction [Paraquat results in increased phosphorylation of SMAD3 protein] (PMID 32462952)
- [Maneb co-treated with Paraquat] results in decreased expression of SMIM13 mRNA (PMID 36117858)
- tetramethylpyrazine inhibits the reaction [Paraquat results in increased expression of SMO mRNA] (PMID 30744607)
- tetramethylpyrazine inhibits the reaction [Paraquat results in increased expression of SMO protein] (PMID 30744607)
- [Maneb co-treated with Paraquat] results in decreased expression of SMOC2 mRNA (PMID 36117858)
- SYT1 protein affects the reaction [Paraquat results in increased expression of SNAP25 mRNA] (PMID 35430322)
- SYT1 protein affects the reaction [Paraquat results in increased expression of SNAP25 protein] (PMID 35430322)
- Chlorpyrifos promotes the reaction [Paraquat results in increased expression of SNCA protein] (PMID 26884967)
- EUK-189 results in decreased susceptibility to [Iron co-treated with Paraquat co-treated with SNCA gene mutant form] (PMID 21039522)
- Glyburide inhibits the reaction [[Maneb co-treated with Paraquat] results in increased phosphorylation of SNCA protein] (PMID 34052309)
- Glyburide inhibits the reaction [[Paraquat co-treated with Maneb] promotes the reaction [SNCA protein binds to SNCA protein]] (PMID 32375810)
- Glyburide inhibits the reaction [[Paraquat co-treated with Maneb] results in increased expression of SNCA protein] (PMID 32375810)
- [Maneb co-treated with Paraquat] results in increased phosphorylation of SNCA protein (PMID 34052309)
- [Paraquat co-treated with Maneb] promotes the reaction [SNCA protein binds to SNCA protein] (PMID 29568078, 32375810)
- [Paraquat co-treated with Maneb] results in increased expression of SNCA protein (PMID 32375810)
- Paraquat promotes the reaction [SNCA protein binds to SNCA protein] (PMID 17879265)
- SNCA gene affects the susceptibility to Paraquat (PMID 21039522)
- [SNCA protein co-treated with Maneb co-treated with Paraquat] results in decreased expression of VEGFA mRNA (PMID 23017109)
- Taurine inhibits the reaction [[Paraquat co-treated with Maneb] promotes the reaction [SNCA protein binds to SNCA protein]] (PMID 29568078)
- [Maneb co-treated with Paraquat] results in decreased expression of SNX19 mRNA (PMID 36117858)
- [Maneb co-treated with Paraquat] results in increased expression of SOCS2 mRNA (PMID 36117858)
- [Paraquat co-treated with Maneb] results in decreased expression of SOD1 mRNA (PMID 18386188)
- resolvin D1 analog inhibits the reaction [Paraquat results in decreased expression of SOD1 mRNA] (PMID 30562684)
- SOD1 protein results in decreased susceptibility to Paraquat (PMID 16741961)
- Dapsone inhibits the reaction [Paraquat results in decreased expression of SOD2 protein] (PMID 21765237)
- Levodopa inhibits the reaction [[Maneb co-treated with Paraquat] results in decreased expression of SOD2 protein] (PMID 23562983)
- [Maneb co-treated with Paraquat] results in decreased expression of SOD2 protein (PMID 23562983)
- Minocycline inhibits the reaction [[Maneb co-treated with Paraquat] results in decreased expression of SOD2 protein] (PMID 23562983)
- Oxygen affects the reaction [SOD2 gene mutant form affects the susceptibility to Paraquat] (PMID 11156968)
- SOD2 gene mutant form results in increased susceptibility to Paraquat (PMID 15182862, 16288465)
- SOD2 protein results in decreased susceptibility to Paraquat (PMID 10969820)
- tetrakis(N-methyl-4-pyridiniumyl)porphine manganese(III) complex inhibits the reaction [[Maneb co-treated with Paraquat] results in decreased expression of SOD2 protein] (PMID 23562983)
- [TRP53 protein results in decreased expression of SOD2 mRNA] which results in increased susceptibility to Paraquat (PMID 10969820)
- [Maneb co-treated with Paraquat] results in decreased expression of SORCS3 mRNA (PMID 36117858)
- [Maneb co-treated with Paraquat] results in decreased expression of SOWAHA mRNA (PMID 36117858)
- [Maneb co-treated with Paraquat] results in decreased expression of SOX12 mRNA (PMID 36117858)
- [Maneb co-treated with Paraquat] results in increased expression of SPATS2 mRNA (PMID 36117858)
- [Maneb co-treated with Paraquat] results in decreased expression of SPINT2 mRNA (PMID 36117858)
- [Maneb co-treated with Paraquat] results in decreased expression of SPP1 mRNA (PMID 36117858)
- [Maneb co-treated with Paraquat] results in decreased expression of SPTBN2 mRNA (PMID 36117858)
- bafilomycin A promotes the reaction [Paraquat results in increased expression of SQSTM1 protein] (PMID 27246695)
- Paraquat promotes the reaction [Paraquat results in decreased expression of SQSTM1 protein] (PMID 37028639)
- ST2825 promotes the reaction [Paraquat results in decreased expression of SQSTM1 protein] (PMID 34811946)
- TLR4 protein affects the reaction [Paraquat results in increased expression of SQSTM1 protein] (PMID 27246695)
- [Maneb co-treated with Paraquat] results in decreased expression of SRRM4 mRNA (PMID 36117858)
- [Maneb co-treated with Paraquat] results in decreased expression of SS18L1 mRNA (PMID 36117858)
- [Maneb co-treated with Paraquat] results in increased expression of ST5 mRNA (PMID 36117858)
- [Maneb co-treated with Paraquat] results in increased expression of ST6GALNAC5 mRNA (PMID 36117858)
- [Maneb co-treated with Paraquat] results in increased expression of ST8SIA5 mRNA (PMID 36117858)
- Acetylcysteine inhibits the reaction [Paraquat results in increased methylation of STAT3 mRNA] (PMID 34425375)
- [Maneb co-treated with Paraquat] results in decreased expression of STAT3 mRNA (PMID 23963992)
- Melatonin inhibits the reaction [[Maneb co-treated with Paraquat] results in decreased expression of STAT3 mRNA] (PMID 23963992)
- Silymarin inhibits the reaction [[Maneb co-treated with Paraquat] results in decreased expression of STAT3 mRNA] (PMID 23963992)
- [Maneb co-treated with Paraquat] results in decreased expression of STAT4 mRNA (PMID 23963992)
- Melatonin inhibits the reaction [[Maneb co-treated with Paraquat] results in decreased expression of STAT4 mRNA] (PMID 23963992)
- Silymarin inhibits the reaction [[Maneb co-treated with Paraquat] results in decreased expression of STAT4 mRNA] (PMID 23963992)
- Dexamethasone inhibits the reaction [Paraquat results in increased expression of STING1 mRNA] (PMID 34455893)
- Dexamethasone inhibits the reaction [Paraquat results in increased expression of STING1 protein] (PMID 34455893)
- Levodopa inhibits the reaction [[Maneb co-treated with Paraquat] results in decreased expression of STMN1 protein] (PMID 23562983)
- [Maneb co-treated with Paraquat] results in decreased expression of STMN1 protein (PMID 23562983)
- Minocycline inhibits the reaction [[Maneb co-treated with Paraquat] results in decreased expression of STMN1 protein] (PMID 23562983)
- tetrakis(N-methyl-4-pyridiniumyl)porphine manganese(III) complex inhibits the reaction [[Maneb co-treated with Paraquat] results in decreased expression of STMN1 protein] (PMID 23562983)
- [Paraquat co-treated with Maneb] affects the expression of STON2 mRNA (PMID 22563483)
- [Paraquat co-treated with Maneb] affects the expression of STRBP mRNA (PMID 22563483)
- [Maneb co-treated with Paraquat] results in increased expression of STX1A mRNA (PMID 36117858)
- [Maneb co-treated with Paraquat] results in increased expression of STXBP5L mRNA (PMID 36117858)
- [Paraquat co-treated with Maneb] results in decreased expression of SUMO1 mRNA (PMID 18386188)
- [Maneb co-treated with Paraquat] results in increased expression of SV2B mRNA (PMID 36117858)
- [Maneb co-treated with Paraquat] results in decreased expression of SYNJ2 mRNA (PMID 36117858)
- SYT1 protein affects the susceptibility to Paraquat (PMID 35430322)
- [Maneb co-treated with Paraquat] results in decreased expression of SYT13 mRNA (PMID 36117858)
- [Maneb co-treated with Paraquat] results in decreased expression of SYT16 mRNA (PMID 36117858)
- [Maneb co-treated with Paraquat] results in decreased expression of SYT5 mRNA (PMID 23963992)
- Melatonin inhibits the reaction [[Maneb co-treated with Paraquat] results in decreased expression of SYT5 mRNA] (PMID 23963992)
- Silymarin inhibits the reaction [[Maneb co-treated with Paraquat] results in decreased expression of SYT5 mRNA] (PMID 23963992)
- [Maneb co-treated with Paraquat] results in decreased expression of TAC1 mRNA (PMID 36117858)
- [Maneb co-treated with Paraquat] results in increased expression of TAC1 mRNA (PMID 36117858)
- [Maneb co-treated with Paraquat] results in decreased expression of TAFA5 mRNA (PMID 36117858)
- [Maneb co-treated with Paraquat] results in increased expression of TAP1 mRNA (PMID 36117858)
- [Maneb co-treated with Paraquat] results in decreased expression of TBC1D9 mRNA (PMID 36117858)
- [Paraquat co-treated with Maneb] affects the expression of TBCK mRNA (PMID 22563483)
- amlexanox inhibits the reaction [Paraquat results in increased phosphorylation of TBK1 protein] (PMID 32763286)
- [Maneb co-treated with Paraquat] results in decreased expression of TBR1 mRNA (PMID 36117858)
- [Maneb co-treated with Paraquat] results in increased expression of TBXA2R mRNA (PMID 36117858)
- [Maneb co-treated with Paraquat] results in decreased expression of TCEAL3 mRNA (PMID 36117858)
- [Maneb co-treated with Paraquat] results in decreased expression of TCEAL6 mRNA (PMID 36117858)
- [Maneb co-treated with Paraquat] results in increased expression of TCF20 mRNA (PMID 36117858)
- [Paraquat co-treated with Maneb] results in decreased expression of TECR mRNA (PMID 18386188)
- [Maneb co-treated with Paraquat] results in increased expression of TENM1 mRNA (PMID 36117858)
- [Maneb co-treated with Paraquat] results in increased expression of TFIP11 mRNA (PMID 36117858)
- Acetylcysteine inhibits the reaction [Paraquat results in increased expression of TGFB1 mRNA] (PMID 21765237)
- Dapsone inhibits the reaction [Paraquat results in increased expression of TGFB1 mRNA] (PMID 21765237)
- Dexamethasone inhibits the reaction [Paraquat results in increased expression of TGFB1 protein] (PMID 21619834)
- enterotoxin C, staphylococcal analog inhibits the reaction [Paraquat results in increased expression of TGFB1 mRNA] (PMID 26099602)
- enterotoxin C, staphylococcal analog inhibits the reaction [Paraquat results in increased expression of TGFB1 protein] (PMID 26099602)
- Fingolimod Hydrochloride inhibits the reaction [Paraquat results in increased expression of TGFB1 mRNA] (PMID 24893116)
- [Maneb co-treated with Paraquat] results in increased expression of TGFB1 mRNA (PMID 23963992)
- Melatonin inhibits the reaction [[Maneb co-treated with Paraquat] results in increased expression of TGFB1 mRNA] (PMID 23963992)
- naringin inhibits the reaction [Paraquat results in increased expression of TGFB1 mRNA] (PMID 23603004)
- Oleanolic Acid inhibits the reaction [Paraquat results in increased expression of TGFB1 mRNA] (PMID 21801858)
- pirfenidone inhibits the reaction [Paraquat results in increased expression of TGFB1 mRNA] (PMID 21619834, 29273418)
- pirfenidone inhibits the reaction [Paraquat results in increased expression of TGFB1 protein] (PMID 21619834, 29273418)
- plant extract, Puerariae Radix inhibits the reaction [Paraquat results in increased expression of TGFB1 mRNA] (PMID 26758514)
- plant extract, Puerariae Radix inhibits the reaction [Paraquat results in increased expression of TGFB1 protein] (PMID 26758514)
- Silymarin inhibits the reaction [[Maneb co-treated with Paraquat] results in increased expression of TGFB1 mRNA] (PMID 23963992)
- sodium boranocarbonate inhibits the reaction [Paraquat results in increased expression of TGFB1 protein] (PMID 33737140)
- tetramethylpyrazine inhibits the reaction [Paraquat results in increased expression of TGFB1 protein] (PMID 30744607)
- thymoquinone inhibits the reaction [Paraquat results in increased expression of TGFB1 mRNA] (PMID 27375216)
- tricarbonylchloro(glycinato)ruthenium(II) inhibits the reaction [Paraquat results in increased expression of TGFB1 protein] (PMID 33737140)
- Xuebijing inhibits the reaction [Paraquat results in increased expression of TGFB1 mRNA] (PMID 32462952)
- Xuebijing inhibits the reaction [Paraquat results in increased expression of TGFB1 protein] (PMID 32462952)
- [Maneb co-treated with Paraquat] results in decreased expression of TGFB3 mRNA (PMID 36117858)
- 4-(4-fluorophenyl)-2-(4-hydroxyphenyl)-5-(4-pyridyl)imidazole inhibits the reaction [[Paraquat co-treated with Maneb] results in increased expression of TH protein] (PMID 20455021)
- Genistein inhibits the reaction [[Paraquat co-treated with Maneb] results in increased expression of TH protein] (PMID 20455021)
- Ketoconazole inhibits the reaction [Paraquat results in decreased expression of TH protein] (PMID 22334051)
- Melatonin inhibits the reaction [[Paraquat co-treated with Maneb] results in decreased expression of TH protein] (PMID 20964710)
- Minocycline inhibits the reaction [Paraquat results in decreased expression of TH protein] (PMID 38189626)
- [Paraquat co-treated with Levodopa] results in decreased expression of TH protein (PMID 16321246)
- [Paraquat co-treated with Maneb] results in decreased expression of TH protein (PMID 11124998, 18386188, 20964710)
- [Paraquat co-treated with Maneb] results in increased expression of TH protein (PMID 20455021)
- pimagedine inhibits the reaction [[Paraquat co-treated with Maneb] results in increased expression of TH protein] (PMID 20455021)
- Plant Extracts inhibits the reaction [Paraquat results in decreased expression of TH protein] (PMID 27919828)
- prolinedithiocarbamate inhibits the reaction [[Paraquat co-treated with Maneb] results in increased expression of TH protein] (PMID 20455021)
- Silymarin inhibits the reaction [[Paraquat co-treated with Maneb] results in decreased expression of TH protein] (PMID 20964710)
- [Maneb co-treated with Paraquat] results in increased expression of THEM6 mRNA (PMID 36117858)
- [Maneb co-treated with Paraquat] results in decreased expression of THRB mRNA (PMID 36117858)
- TIAM1 protein affects the susceptibility to Paraquat (PMID 25250048)
- [Paraquat co-treated with Maneb] results in decreased expression of TIMM13 mRNA (PMID 18386188)
- naringin inhibits the reaction [Paraquat results in increased expression of TIMP1 mRNA] (PMID 23603004)
- naringin inhibits the reaction [Paraquat results in increased expression of TIMP1 protein] (PMID 23603004)
- [Maneb co-treated with Paraquat] results in increased expression of TLCD3B mRNA (PMID 36117858)
- [Maneb co-treated with Paraquat] results in decreased expression of TLDC1 mRNA (PMID 36117858)
- epigallocatechin gallate inhibits the reaction [Paraquat results in increased expression of TLR2 protein] (PMID 27890776)
- Cyclophosphamide inhibits the reaction [Paraquat results in increased expression of TLR4 mRNA] (PMID 36031164)
- Dexamethasone inhibits the reaction [Paraquat results in increased expression of TLR4 mRNA] (PMID 36031164)
- epigallocatechin gallate inhibits the reaction [Paraquat results in increased expression of TLR4 protein] (PMID 27890776)
- ethyl 6-(N-(2-chloro-4-fluorophenyl)sulfamoyl)cyclohex-1-ene-1-carboxylate inhibits the reaction [Paraquat results in increased expression of TLR4 protein] (PMID 30584891)
- TLR4 gene mutant form inhibits the reaction [Paraquat results in increased expression of TNF protein] (PMID 23969119)
- TLR4 protein affects the reaction [Paraquat results in decreased phosphorylation of ULK1 protein] (PMID 27246695)
- TLR4 results in increased susceptibility to Paraquat (PMID 23969119)
- Cyclophosphamide inhibits the reaction [Paraquat results in increased expression of TLR9 mRNA] (PMID 36031164)
- Dexamethasone inhibits the reaction [Paraquat results in increased expression of TLR9 mRNA] (PMID 36031164)
- epigallocatechin gallate inhibits the reaction [Paraquat results in increased expression of TLR9 protein] (PMID 27890776)
- Paraquat inhibits the reaction [Paraquat results in increased expression of TLR9 protein] (PMID 37028639)
- [Maneb co-treated with Paraquat] results in decreased expression of TMC4 mRNA (PMID 36117858)
- [Maneb co-treated with Paraquat] results in decreased expression of TMEM132A mRNA (PMID 36117858)
- [Maneb co-treated with Paraquat] results in decreased expression of TMEM150C mRNA (PMID 36117858)
- [Maneb co-treated with Paraquat] results in decreased expression of TMEM151B mRNA (PMID 36117858)
- [Maneb co-treated with Paraquat] results in increased expression of TMEM38A mRNA (PMID 36117858)
- [Paraquat co-treated with Maneb] affects the expression of TMEM42 mRNA (PMID 22563483)
- [Maneb co-treated with Paraquat] results in decreased expression of TMEM87A mRNA (PMID 36117858)
- [Maneb co-treated with Paraquat] results in decreased expression of TMEM8B mRNA (PMID 36117858)
- acetovanillone inhibits the reaction [[Maneb co-treated with Paraquat] results in increased expression of TNF mRNA] (PMID 28202386)
- acetovanillone inhibits the reaction [[Paraquat co-treated with Maneb] results in increased expression of TNF mRNA] (PMID 30797899)
- Curcumin inhibits the reaction [Paraquat results in increased expression of TNF protein] (PMID 25461551)
- [Cyclophosphamide co-treated with Methylprednisolone] inhibits the reaction [Paraquat results in increased expression of TNF protein] (PMID 33737140)
- Cyclophosphamide inhibits the reaction [Paraquat results in increased expression of TNF mRNA] (PMID 36031164)
- Dexamethasone inhibits the reaction [Paraquat results in increased expression of TNF mRNA] (PMID 36031164)
- enterotoxin C, staphylococcal analog inhibits the reaction [Paraquat results in increased expression of TNF protein] (PMID 26099602)
- epigallocatechin gallate inhibits the reaction [Paraquat results in increased expression of TNF mRNA] (PMID 27890776)
- epigallocatechin gallate inhibits the reaction [Paraquat results in increased expression of TNF protein] (PMID 27890776)
- ethyl 6-(N-(2-chloro-4-fluorophenyl)sulfamoyl)cyclohex-1-ene-1-carboxylate inhibits the reaction [Paraquat results in increased expression of TNF mRNA] (PMID 30584891)
- Fingolimod Hydrochloride inhibits the reaction [Paraquat results in increased expression of TNF protein] (PMID 24893116)
- Glyburide inhibits the reaction [[Maneb co-treated with Paraquat] results in increased expression of TNF mRNA] (PMID 34052309)
- Glyburide inhibits the reaction [[Paraquat co-treated with Maneb] results in increased expression of TNF mRNA] (PMID 32375810)
- [Maneb co-treated with Paraquat] results in increased expression of TNF mRNA (PMID 23963992, 28202386, 34052309)
- Melatonin inhibits the reaction [[Maneb co-treated with Paraquat] results in increased expression of TNF mRNA] (PMID 23963992)
- Melatonin inhibits the reaction [Paraquat results in increased secretion of TNF protein] (PMID 37028639)
- Minocycline inhibits the reaction [Paraquat results in increased expression of TNF protein] (PMID 38189626)
- naringin inhibits the reaction [Paraquat results in increased expression of TNF mRNA] (PMID 23603004)
- Oleanolic Acid inhibits the reaction [Paraquat results in increased expression of TNF mRNA] (PMID 21801858)
- [Paraquat co-treated with Maneb] results in increased expression of TNF mRNA (PMID 29568078, 30797899, 32169474)
- Paraquat promotes the reaction [endotoxin, Escherichia coli results in increased expression of TNF protein] (PMID 16919916)
- Paraquat results in increased expression of and results in increased secretion of TNF protein (PMID 28363843, 31299241)
- Phosphorothioate Oligonucleotides inhibits the reaction [Paraquat results in increased expression of and results in increased secretion of TNF protein] (PMID 28363843)
- Phosphorothioate Oligonucleotides inhibits the reaction [Paraquat results in increased expression of TNF mRNA] (PMID 28363843)
- Poloxamer inhibits the reaction [[Paraquat co-treated with Maneb] results in increased expression of TNF mRNA] (PMID 32169474)
- resolvin D1 analog inhibits the reaction [Paraquat results in increased expression of TNF protein] (PMID 30562684, 30571954)
- [Resveratrol co-treated with Tetracyclines] inhibits the reaction [Paraquat results in increased expression of TNF protein] (PMID 28090784)
- SB 203580 inhibits the reaction [Paraquat promotes the reaction [endotoxin, Escherichia coli results in increased expression of TNF protein]] (PMID 16919916)
- SB 203580 inhibits the reaction [Paraquat results in increased expression of TNF protein] (PMID 16919916)
- Silymarin inhibits the reaction [[Maneb co-treated with Paraquat] results in increased expression of TNF mRNA] (PMID 23963992)
- sodium boranocarbonate inhibits the reaction [Paraquat results in increased expression of TNF protein] (PMID 33737140)
- ST2825 inhibits the reaction [Paraquat results in increased expression of TNF mRNA] (PMID 34811946)
- ST2825 inhibits the reaction [Paraquat results in increased expression of TNF protein] (PMID 34811946)
- T0901317 inhibits the reaction [Paraquat results in increased expression of TNF protein] (PMID 28480221)
- Taurine inhibits the reaction [[Paraquat co-treated with Maneb] results in increased expression of TNF mRNA] (PMID 29568078)
- Thalidomide inhibits the reaction [Paraquat results in increased expression of TNF mRNA] (PMID 23510834)
- tricarbonylchloro(glycinato)ruthenium(II) inhibits the reaction [Paraquat results in increased expression of TNF protein] (PMID 33737140)
- U 0126 inhibits the reaction [Paraquat results in increased expression of TNF protein] (PMID 38763349)
- [Maneb co-treated with Paraquat] results in increased expression of TNFAIP3 mRNA (PMID 23963992)
- Melatonin inhibits the reaction [[Maneb co-treated with Paraquat] results in increased expression of TNFAIP3 mRNA] (PMID 23963992)
- [Maneb co-treated with Paraquat] results in decreased expression of TNFRSF21 mRNA (PMID 36117858)
- [Maneb co-treated with Paraquat] results in decreased expression of TNK2 mRNA (PMID 36117858)
- [Maneb co-treated with Paraquat] results in decreased expression of TNR mRNA (PMID 23017109, 36117858)
- rhyncophylline promotes the reaction [Paraquat results in increased expression of TOLLIP mRNA] (PMID 33838153)
- rhyncophylline promotes the reaction [Paraquat results in increased expression of TOLLIP protein] (PMID 33838153)
- epigallocatechin gallate inhibits the reaction [Paraquat results in increased expression of TRAF6 protein] (PMID 27890776)
- [Maneb co-treated with Paraquat] results in increased expression of TRAF6 mRNA (PMID 23963992)
- Silymarin inhibits the reaction [[Maneb co-treated with Paraquat] results in increased expression of TRAF6 mRNA] (PMID 23963992)
- [Maneb co-treated with Paraquat] results in decreased expression of TRAM1L1 mRNA (PMID 36117858)
- [Maneb co-treated with Paraquat] results in decreased expression of TRIM32 mRNA (PMID 36117858)
- ST2825 inhibits the reaction [Paraquat results in increased expression of TRIM63 mRNA] (PMID 34811946)
